Uridine Diphosphate
Mus musculus, Comparative Toxicogenomics Database, MeSH D014530

Uridine Diphosphate results in increased phosphorylation of protein:
- Mapk1, Mapk3 (PMID 18523137)

Uridine Diphosphate results in increased expression of protein:
- Il6 (PMID 24849676)

Interactions in context:
- P2RY6 gene affects the reaction [Uridine Diphosphate promotes the reaction [Lipopolysaccharides results in increased secretion of CXCL2 protein]] (PMID 18523137)
- Uridine Diphosphate promotes the reaction [Lipopolysaccharides results in increased secretion of CXCL2 protein] (PMID 18523137)
- cangrelor inhibits the reaction [Uridine Diphosphate results in increased activity of GPR17 protein] (PMID 18974869)
- IDH2 protein mutant form results in increased abundance of Uridine Diphosphate (PMID 27469509)
- Triazines inhibits the reaction [IDH2 protein mutant form results in increased abundance of Uridine Diphosphate] (PMID 27469509)
- MRS 2211 inhibits the reaction [Uridine Diphosphate results in increased expression of IL6 protein] (PMID 24849676)
- P2RY6 gene affects the reaction [Uridine Diphosphate promotes the reaction [Lipopolysaccharides results in increased secretion of IL6 protein]] (PMID 18523137)
- Uridine Diphosphate promotes the reaction [Lipopolysaccharides results in increased secretion of IL6 protein] (PMID 18523137)
- P2RY6 gene mutant form inhibits the reaction [Uridine Diphosphate results in increased phosphorylation of MAPK1 protein] (PMID 18523137)
- P2RY6 gene mutant form inhibits the reaction [Uridine Diphosphate results in increased phosphorylation of MAPK3 protein] (PMID 18523137)
- P2RY6 gene affects the susceptibility to Uridine Diphosphate (PMID 18523137)

Effects on cell and tissue processes:
- [Atrazine affects nucleotide metabolic process] which results in increased abundance of Uridine Diphosphate, in Liver (PMID 33485040)
- [triptolide affects regulation of metabolic process] which results in decreased abundance of Uridine Diphosphate, in Liver (PMID 32835833)
